Adenylate cyclase bound to G(s) subunit alpha

Organism: Homo sapiens
Cofactors: Guanosine triphosphate, Magnesium

Subunits
Adenylate cyclase type 2 (ADCY2, UniProt Q08462), EC 4.6.1.1. This is a membrane-bound, calmodulin-insensitive adenylyl cyclase.
Guanine nucleotide-binding protein G(s) subunit alpha isoforms short (GNAS, UniProt P63092). Guanine nucleotide-binding proteins (G proteins) are involved as modulators or transducers in various transmembrane signaling systems. The G(s) protein is involved in hormonal regulation of adenylate cyclase:it activates the cyclase in response to beta-adrenergic stimuli

Reactions it takes part in
Adenylate cyclase type 2 + Guanine nucleotide-binding protein alpha => Adenylate cyclase bound to G(s) subunit alpha